MNXR171952: reaction in the MetaNetX namespace

Reaction: AH2 + 3,4-dihydroxybenzaldehyde + tyramine = A + norbelladine + H2O
Not balanced or not checked.
Compounds:
- AH2 (MNXM1105763; chebi:17499), H4*, charge 0, SMILES [H][*]([H])([H])[H]
- 3,4-dihydroxybenzaldehyde (MNXM2779; chebi:50205), C7H6O3, charge 0, SMILES O=CC1=CC=C(O)C(O)=C1
- tyramine (MNXM603; chebi:327995), C8H12NO, charge 1, SMILES [NH3+]CCC1=CC=C(O)C=C1
- A (MNXM35; chebi:13193), H4*, charge 0, SMILES [H][*]([H])([H])[H]
- norbelladine (MNXM7595; chebi:134001), C15H18NO3, charge 1, SMILES OC1=CC=C(CC[NH2+]CC2=CC(O)=C(O)C=C2)C=C1
- H2O (WATER; mnx:WATER), H2O, charge 0, SMILES [H]O[H]

The same reaction in each source database:
- Rhea 63188: 3,4-dihydroxybenzaldehyde + tyramine + AH2 = norbelladine + A + H2O
